salvianolic acid C
Homo sapiens, Comparative Toxicogenomics Database, MeSH C000597819

Salvianolic acid C results in decreased activity of protein:
- CYP2C8, CYP2J2 (PMID 29689254)
